MNXR192847: lysophospholipase

Reaction: Lysophospholipid + H2O = a sn-glycero-3-phosphodiester + a carboxylate
Not balanced or not checked.
EC numbers: 3.1.1.5 (lysophospholipase)

The same reaction in each source database:
- MetaCyc RXN-21069: a lysophospholipid + H2O => a carboxylate + an sn-glycerol 3-phosphate + H+
